Category: Respiratory epithelium
Organism: Homo sapiens
Source: UniProt tissue, tissue

Members (3):
1. CLXN, CYBRD1, TP73